Organism: Lactobacillus casei ATCC 334
Source: RegPrecise 3
Regulator type: Transcription factor
Regulation mode: repressor
Size: 7 genes in 5 operons
Method: comparative genomics reconstruction; positions are relative to the first gene's start codon

Regulated operons:
- cueO-ycnB. Site: TTAGATTAATTCTAA at -192 (score 5.3). Genes: cueO (LSEI_2417): Predicted copper oxidase; ycnB (LSEI_2416): Predicted permease.
- ahpC. Site: TAATAATCATTCTAA at -31 (score 5.5). Genes: ahpC (LSEI_2506): Alkyl hydroperoxide reductase protein C (EC 1.6.4.-).
- npr. Site: TTGGAACTATTCTAA at -74 (score 4.7). Genes: npr (LSEI_0397): NADH peroxidase (EC 1.11.1.1).
- ybbL-ybbM. Site: TTAGAATGATTATAA at -40 (score 5.8). Genes: ybbL (LSEI_2588): Predicted ABC transporter, ATP-binding protein; ybbM (LSEI_2589): Predicted ABC transporter, permease protein.
- cadA. Sites: TTATATTCGTTCTAA at -80 (score 5); TTGTAATGGTTATAA at -46 (score 5.2). Genes: cadA (LSEI_2799): Predicted cation-transporting ATP-ase.

Regulon: PerR regulon
Biological process: Manganese homeostasis; Oxidative stress response; Iron homeostasis
Effector: Iron ion, (Fe2+); Manganese ion, (Mn2+); Hydrogen peroxide
Regulator family: FUR
Regulator locus tag: LSEI_0869
Regulog: PerR - Lactobacillaceae
